Disease: Kearns-Sayre syndrome
KEGG disease H01355
Category: Inherited metabolic disorder

Kearns-Sayre Syndrome is a multisystem disorder characterized by ophthalmoplegia, pigmentary retinopathy, heart block, and cerebellar ataxia. This disease is caused by various large-scale deletions of mitochondrial DNA.

Genes:
* MT-ATP6 (ATP synthase F0 subunit 6)
* MT-ATP8 (ATP synthase F0 subunit 8)
* MT-CO3 (cytochrome c oxidase subunit III)
* MT-CYB (cytochrome b)
* MT-ND3 (NADH dehydrogenase subunit 3)
* MT-ND4 (NADH dehydrogenase subunit 4)
* MT-ND4L (NADH dehydrogenase subunit 4L)
* MT-ND5 (NADH dehydrogenase subunit 5)
* MT-ND6 (NADH dehydrogenase subunit 6)

Pathways:
* Oxidative phosphorylation (hsa00190)
* Retrograde endocannabinoid signaling (hsa04723)
* Cardiac muscle contraction (hsa04260)

Parent group:
* Mitochondrial disease

Classification:
* Human diseases in ICD-11 classification > 09 Diseases of the visual system > Strabismus or ocular motility disorders > 9C82  Disorders of extraocular muscles

Cross-references:
* ICD-11: 9C82.0
* MeSH: D007625
* OMIM: 530000

References:
* Obara-Moszynska M et al. A novel mitochondrial DNA deletion in a patient with Kearns-Sayre syndrome: a late-onset of the fatal cardiac conduction deficit and cardiomyopathy accompanying long-term rGH treatment. BMC Pediatr 13:27 (2013) doi:10.1186/1471-2431-13-27
* Boles RG et al. Mitochondrial DNA deletion with Kearns Sayre syndrome in a child with Addison disease. Eur J Pediatr 157:643-7 (1998) PMID:9727847
